lep-2-lep-5-lin-28 ubiquitin ligase complex
Organism: Caenorhabditis elegans
Complex Portal accession: CPX-5081
Also called: lep-2-lep-5-lin-28 complex

A ribonucleoprotein complex, which targets the heterchronic protein lin-28 for degradation by the proteasome through ubiquitination by lep-2. This promotes the larval to adult transition and the sexual maturation of the nervous system in males.

Properties: The long non-coding RNA lep-5 acts as a scaffold promoting lin-28 proximity to the E3 ligase lep-2, with the 5' stem-loop acting as the potential binding site.

Gene Ontology: ubiquitin-protein transferase activity (GO:0004842); ubiquitin-dependent protein catabolic process (GO:0006511); ubiquitin ligase complex (GO:0000151); nematode larval development (GO:0002119); neuron maturation (GO:0042551)

Components:
lin-28 (Protein lin-28, UniProt P92186)
lep-2 (E3 ubiquitin-protein ligase makorin, UniProt Q9N373)
RNA URS0000B3BFE5_6239

EC: 2.3.2.27
Evidence: biological system reconstruction evidence based on inference from background scientific knowledge used in manual assertion (ECO:0005547)
References: PMID 30956008, PMID 31264582